Pathway: glycine biosynthesis
Organism: Chlorobaculum tepidum (strain ATCC 49652 / DSM 12025 / NBRC 103806 / TLS) (Chlorobium tepidum)

Class: Amino-acid biosynthesis

Sub-pathway: glycine from L-serine
Step 1 of 1: Serine hydroxymethyltransferase, gene glyA (CT1590), UniProt Q8KC36, EC 2.1.2.1
  (6R)-5,10-methylene-5,6,7,8-tetrahydrofolate + glycine + H2O = (6S)-5,6,7,8-tetrahydrofolate + L-serine [RHEA:15481]
  Cofactors: pyridoxal 5'-phosphate
  Location: Cytoplasm
  Function: Catalyzes the reversible interconversion of serine and glycine with tetrahydrofolate (THF) serving as the one-carbon carrier. This reaction serves as the major source of one-carbon groups required for the biosynthesis of purines, thymidylate, methionine, and other important biomolecules. Also exhibits THF-independent aldolase activity toward beta-hydroxyamino acids, producing glycine and aldehydes, via a retro-aldol mechanism.
  Evidence for the pathway: by sequence model
